Regulon: Lysine regulon
Species: Thermotoga maritima MSB8
Database: RegPrecise 3
Biological process: Lysine biosynthesis
Effector: Lysine
Regulator family: RF00168
Regulog: Lysine - Thermotogales
Regulator type: RNA regulatory element
Size: 8 genes in 1 operons
Method: comparative genomics reconstruction; positions are relative to the first gene's start codon

Regulated operons:
Operon asd-dapF-dapA-dapB-dapD-lysC-lysA-dapL
  Element: TTGACCCGACGGAGG... at -261 (score 90.7)
  asd (TM1523): Aspartate-semialdehyde dehydrogenase (EC 1.2.1.11)
  dapF (TM1522): Diaminopimelate epimerase (EC 5.1.1.7)
  dapA (TM1521): Dihydrodipicolinate synthase (EC 4.2.1.52)
  dapB (TM1520): Dihydrodipicolinate reductase (EC 1.3.1.26)
  dapD (TM1519): 2,3,4,5-tetrahydropyridine-2,6-dicarboxylate N-acetyltransferase (EC 2.3.1.89)
  lysC (TM1518): Aspartokinase (EC 2.7.2.4)
  lysA (TM1517): Diaminopimelate decarboxylase (EC 4.1.1.20)
  dapL (TM1516): N-acetyl-L,L-diaminopimelate deacetylase (EC 3.5.1.47)
